lignin peroxidase
Rhea reaction RHEA:30271

Enzyme classification: EC 1.11.1.14, lignin peroxidase
Equation: 2 (3,4-dimethoxyphenyl)methanol + H2O2 = 2 (3,4-dimethoxyphenyl)methanol radical + 2 H2O
Left side:
- 2 x (3,4-dimethoxyphenyl)methanol: CHEBI:62150; formula C9H12O3, charge 0; SMILES COc1ccc(CO)cc1OC
- H2O2 [hydrogen peroxide]: CHEBI:16240; formula H2O2, charge 0; SMILES OO
Right side:
- 2 x (3,4-dimethoxyphenyl)methanol radical [(3,4-dimethoxyphenyl)methyloxidanyl]: CHEBI:88143; formula C9H11O3, charge 0; SMILES COc1ccc(C[O])cc1OC
- 2 x H2O [water]: CHEBI:15377; formula H2O, charge 0; SMILES O
Reaction SMILES (left to right): COC1=CC=C(CO)C=C1OC.COC1=CC=C(CO)C=C1OC.[H]OO[H]>>COC1=CC=C(C[O])C=C1OC.COC1=CC=C(C[O])C=C1OC.[H]O[H].[H]O[H]
Status: approved, chemically balanced.
Gene Ontology function: GO:0016690 diarylpropane peroxidase activity
Cross-references: MetaCyc RXN-17136; KEGG R11502
Specific form of: AH2 + H2O2 = A + 2 H2O (RHEA:30275)

Enzymes curated in Swiss-Prot (12 proteins, 3 organisms):
- Phanerodontia chrysosporium (White-rot fungus) (Sporotrichum pruinosum): LPOA, Ligninase H8 (P06181; experimental; PMID:16593451, PMID:2303054); GLG4, Ligninase H2 (P11542; experimental; PMID:3240864); GLG5, Ligninase LG5 (P11543; by similarity); GLG3, Ligninase LG3 (P21764; by similarity); LIPA, Ligninase A (P31837; experimental; PMID:3240864); LIPB, Ligninase B (P31838; experimental; PMID:3240864); GLG2, Ligninase LG2 (P49012; by similarity); GLG6, Ligninase LG6 (P50622; by similarity)
- Trametes versicolor (White-rot fungus) (Coriolus versicolor): Ligninase A (P20011; by similarity); Ligninase B (P20012; by similarity); Ligninase C (P20013; experimental; PMID:2707445)
- Phlebia radiata (Wrinkled crust fungus): Ligninase-3 (P20010; by similarity)

Literature: PMID:9369491, PMID:8527462, PMID:2162833, PMID:9790672, PMID:8639588, PMID:2328240
